putative heme transporter
KEGG ortholog K20469

[Functional classification]
- KEGG Orthology (KO) > Brite Hierarchies > Protein families: signaling and cellular processes > Transporters
- Transporters > Other transporters > Electrochemical potential-driven transporters

[Genes in model organisms]
- Mycobacterium tuberculosis H37Rv: Rv0205

[Cross-references]
- COG: COG0628
- TC: 2.A.86.1.7

[References]
- Tullius MV et al. Discovery and characterization of a unique mycobacterial heme acquisition system. Proc Natl Acad Sci U S A 108:5051-6 (2011) PMID:21383189
